Reaction: H2O + 2-Aminobenzoyl-KLRSFKQ-N-(2,4-dinitrophenyl)ethylenediamine <-> SFKQ-N-(2,4-dinitrophenyl)ethylenediamine + 2-Aminobenzoyl-KLR (SABIO-RK)

Homo sapiens: Serine endopeptidases (EC 3.4.21), KLK6 (Q92876). Source: Substrate specificity of human kallikrein 6: salt and glycosaminoglycan activation effects (PMID 16321973).
  - 2-Aminobenzoyl-KLRSFKQ-N-(2,4-dinitrophenyl)ethylenediamine + H2O => 2-Aminobenzoyl-KLR + SFKQ-N-(2,4-dinitrophenyl)ethylenediamine; recombinant; pH 7.5, 37 °C; concentration(unknown compound) 7.5e-09 to 1.5e-08 M, Km(2-Aminobenzoyl-KLRSFKQ-N-(2,4-dinitrophenyl)ethylenediamine) 2.9e-06 M, kcat 10 s^-1, kcat/Km(2-Aminobenzoyl-KLRSFKQ-N-(2,4-dinitrophenyl)ethylenediamine) 3.448e+06 M^-1 s^-1, concentration(2-Aminobenzoyl-KLRSFKQ-N-(2,4-dinitrophenyl)ethylenediamine) 1e-07 to 1e-05 M
  - 2-Aminobenzoyl-KLRSFKQ-N-(2,4-dinitrophenyl)ethylenediamine + H2O => SFKQ-N-(2,4-dinitrophenyl)ethylenediamine + 2-Aminobenzoyl-KLR; recombinant; pH 9, 37 °C; Km(2-Aminobenzoyl-KLRSFKQ-N-(2,4-dinitrophenyl)ethylenediamine) 1.6e-06 M, concentration(unknown compound) 7.5e-09 to 1.5e-08 M, concentration(2-Aminobenzoyl-KLRSFKQ-N-(2,4-dinitrophenyl)ethylenediamine) 1e-07 to 1e-05 M, kcat 0.6 s^-1, kcat/Km(2-Aminobenzoyl-KLRSFKQ-N-(2,4-dinitrophenyl)ethylenediamine) 3.75e+05 M^-1 s^-1